Reaction: (2E,5Z,8Z,11Z)-dodecatetraenoyl-CoA + FADH2 = (5Z,8Z,11Z)-dodecatrienoyl-CoA + FAD
Not balanced or not checked.

The same reaction in each source database:
- BiGG: Flavin adenine dinucleotide reduced + (2E,5Z,8Z,11Z)-dodecatetraenoyl-CoA = Flavin adenine dinucleotide oxidized + (5Z,8Z,11Z)-dodecatrienoyl-CoA

Names: Acyl-CoA dehydrogenase (12:3(5Z,8Z,11Z))

Source identifiers: BiGG ACOADH123_5Z8Z11Z_m
MetaNetX MNXR154331
